A biochemical reaction

[Equation]
3'-Phosphoadenylyl sulfate + Phenol <=> Adenosine 3',5'-bisphosphate + Aryl sulfate

[Compounds]
  3'-Phosphoadenylyl sulfate (C00053, C10H15N5O13P2S)
  Adenosine 3',5'-bisphosphate (C00054, C10H15N5O10P2)
  Aryl sulfate (C00850, C6H6O4S)
  Phenol (C15584, C6H6O)

[Substrate-product pairs]
  3'-Phosphoadenylyl sulfate / Adenosine 3',5'-bisphosphate (RC00007)
  Aryl sulfate / Phenol (RC00128)

The reaction described above: 3'-phosphoadenylylsulfate:phenol sulfotransferase
KEGG reaction R01242

[Enzymes]
  aryl sulfotransferase (EC 2.8.2.1)

[Orthologs]
  aryl sulfotransferase (SULT1A, K01014): human 101060714, 124907837, SULT1A4, SULT1A2, SULT1A1, SULT1A3

[Comment]
  general reaction

[Cross-references]
  RHEA: 12167
